Organism: Rattus norvegicus
Source: CORUM
Cell line: transfected CHO cells
Purification: cosedimentation through density gradients
Reference: PMID 10748068

Subunits (2):
- Nptx1 (neuronal pentraxin 1): Neuronal pentraxin-1
- Nptxr (neuronal pentraxin receptor): Neuronal pentraxin receptor

Complex: Nptxr-Nptx1 complex
NP1 and NP2 are secreted, exist as higher order multimers (probably pentamers), and interact with taipoxin and taipoxin-associated calcium-binding protein 49 (TCBP49). NPR is expressed on the cell membrane and does not bind taipoxin or TCBP49 by itself, but it can form heteropentamers with NP1 and NP2 that can be released from cell membranes. . NPR only forms oligomeric complexes when co-expressedwith NP1 and NP2. NP1-NPR and NP2-NPR complexes are extremely stable. NP1 and NP2 exist as higher order multimers (probably pentamers). NPR is the first pentraxin that does not form pentamers or decamers by itself.
Synonyms: Npr-Np1 complex
Functions: synaptic transmission; pentraxin binding; neuronal pentraxin receptor activity
